Urethane
Mus musculus, Comparative Toxicogenomics Database, MeSH D014520

Urethane results in decreased expression of mRNA:
- Aqp1, Cidec, Clec2d, Cpd, Fbln5, Gas1, Gbp2, Gsn, Impact, Kras, Myo1b, Niban1, Pam, Reck, Snurf, Tagln2, Tpm1, Tspan7 (PMID 16289808)
- Mir145a, Mir146, Mir150, Mir15a, Mir193a, Mir195a, Mir1a-1, Mir22, Mir23a, Mir23b, Mir29a, Mir34c, Mir451a (PMID 23761296)
- Anxa3, Bax, Creb1, Itga1, Mmp9, Prf1, Stat3, Tgfb3 (PMID 12400877)
- Ednrb, Fos, Ifng, Il10, Il4, Jun, Tgfb1, Tgfb2 (PMID 12810352)
- Cdkn1a, Cdkn1b, Cdkn1c, Cdkn2a, Cdkn2b, Rb1 (PMID 12117781)
- Bcl2, Prkca, Trp53 (PMID 11091364)
- Gja3, Gjb1, Gjb2 (PMID 16926031)
- Mir138-1 (PMID 25168426)
- Nfkb1 (PMID 22797328)

Urethane results in increased expression of mRNA:
- Atp5if1, Ccng1, Cks1b, Cks2, Fos, Junb, Myc, Nars1, Prdx3, Rpl23, Rpl32, Rps13, Rps20, Sardh, Spp1 (PMID 16289808)
- Casp9, Egf, Egfr, Folr1, Il15, Il2, Inha, Jak2, Nos3, Rel (PMID 12400877)
- Mir127, Mir146, Mir184, Mir379, Mir382, Mir433, Mir485, Mir541 (PMID 23761296)
- Flt1, Hras, Kdr, Tek, Vegfc (PMID 18465119)
- Il6, Nfkb1, Rela, Stat3 (PMID 22797328)
- Aurkb, Ccnb1, Ereg (PMID 26558449)
- Ccnd1, Cdk4, E2f1 (PMID 12117781)
- Ehmt2, Ezh2, Suv39h1 (PMID 25168426)
- Ptgs1, Ptgs2 (PMID 11497255)
- Tep1, Tert (PMID 11323394)
- Ptger1 (PMID 12810352)

Urethane results in increased expression of protein:
- Ehmt2, Ezh2, Suv39h1 (PMID 25168426)
- Il6, Nfkb1, Rela (PMID 22797328)
- Ccnd1, Cdk4 (PMID 12117781)
- Elavl1, Hnrnpd (PMID 10900464)
- Ptgs1, Ptgs2 (PMID 11497255)
- Cat (PMID 17195641)
- Fasn (PMID 18413838)
- Foxm1 (PMID 16489016)
- Hnrnpa2b1 (PMID 17477362)
- Mmp10 (PMID 22022614)
- Nherf1 (PMID 22434383)
- Orm2 (PMID 20025956)
- Pcna (PMID 11062179)
- Tep1 (PMID 11323394)

Urethane results in decreased expression of protein:
- Gja3, Gjb1, Gjb2 (PMID 16926031)
- Cdkn2a, Mlh1 (PMID 25168426)
- Casp12 (PMID 12400877)
- Nfkb1 (PMID 22797328)

Urethane results in increased phosphorylation of protein:
- Akt1, Egfr, Mapk1, Mapk3 (PMID 38521369)

Urethane affects the localization of protein:
- Elavl1, Hnrnpd (PMID 10900464)

Urethane results in increased secretion of protein:
- Fgf2, Vegfa (PMID 16788158)

Urethane affects the expression of mRNA:
- Gja1 (PMID 16926031)

Urethane results in increased mutagenesis of gene:
- Kras (PMID 10779650)

Urethane affects the expression of protein:
- Mki67 (PMID 15790490)

Urethane results in increased activity of protein:
- Odc1 (PMID 11062179)

Urethane results in increased expression of:
- Slc16a1 (PMID 26524634)

Interactions in context:
- Gefitinib promotes the reaction [Urethane results in increased phosphorylation of AKT1 protein] (PMID 38521369)
- Methionine inhibits the reaction [Gefitinib promotes the reaction [Urethane results in increased phosphorylation of AKT1 protein]] (PMID 38521369)
- [Urethane co-treated with Troglitazone] results in increased expression of ANGPT2 mRNA (PMID 18465119)
- [Urethane co-treated with Freund's Adjuvant] results in decreased expression of ANXA3 mRNA (PMID 12400877)
- HRAS protein promotes the reaction [Urethane results in increased expression of AURKB mRNA] (PMID 26558449)
- [Urethane co-treated with Freund's Adjuvant] results in increased expression of BAK1 mRNA (PMID 12400877)
- IFNG protein inhibits the reaction [Urethane results in decreased expression of BCL2 mRNA] (PMID 11091364)
- [Urethane co-treated with Freund's Adjuvant] results in increased expression of BID mRNA (PMID 12400877)
- [Urethane co-treated with Freund's Adjuvant] results in increased expression of BMP4 mRNA (PMID 12400877)
- [Urethane co-treated with Freund's Adjuvant] results in increased expression of CASP9 mRNA (PMID 12400877)
- Melatonin inhibits the reaction [Urethane results in increased expression of CAT protein] (PMID 17195641)
- [Urethane co-treated with Freund's Adjuvant] results in increased expression of CCL5 mRNA (PMID 12400877)
- HRAS protein promotes the reaction [Urethane results in increased expression of CCNB1 mRNA] (PMID 26558449)
- [Urethane co-treated with Freund's Adjuvant] results in increased expression of CCNB1 mRNA (PMID 12400877)
- Phytic Acid inhibits the reaction [Urethane results in increased expression of CCND1 mRNA] (PMID 22797328)
- Phytic Acid inhibits the reaction [Urethane results in increased expression of CCND1 protein] (PMID 22797328)
- [Urethane co-treated with Troglitazone] results in increased expression of CCND1 mRNA (PMID 18465119)
- CDKN2A gene polymorphism results in increased susceptibility to Urethane (PMID 11544531)
- [Urethane co-treated with Freund's Adjuvant] results in increased expression of CREB1 mRNA (PMID 12400877)
- Freund's Adjuvant inhibits the reaction [Urethane results in decreased expression of CSF2 mRNA] (PMID 12810352)
- IFNG protein inhibits the reaction [Urethane results in decreased expression of CSF2 mRNA] (PMID 12810352)
- [Urethane co-treated with Freund's Adjuvant] results in increased expression of CSF2 mRNA (PMID 12400877)
- 1-aminobenzotriazole inhibits the reaction [CYP2E1 protein affects the metabolism of Urethane] (PMID 12704224)
- CYP2E1 gene mutant form inhibits the reaction [Urethane affects the expression of MKI67 protein] (PMID 15790490)
- CYP2E1 gene mutant form results in decreased metabolism of Urethane (PMID 12704224)
- CYP2E1 gene mutant form results in decreased susceptibility to Urethane (PMID 17093202)
- CYP2E1 protein affects the hydroxylation of Urethane (PMID 15879495)
- CYP2E1 protein affects the metabolism of Urethane (PMID 12704224, 15879495, 17979661)
- CYP2E1 protein affects the oxidation of Urethane (PMID 20205516)
- CYP2E1 protein results in increased susceptibility to Urethane (PMID 15790490)
- [Urethane co-treated with Ethanol] results in increased activity of CYP2E1 protein (PMID 15582191)
- Freund's Adjuvant inhibits the reaction [Urethane results in decreased expression of EDNRB mRNA] (PMID 12810352)
- IFNG protein inhibits the reaction [Urethane results in decreased expression of EDNRB mRNA] (PMID 12810352)
- [Urethane co-treated with Freund's Adjuvant] results in increased expression of EGF mRNA (PMID 12400877)
- Gefitinib promotes the reaction [Urethane results in increased phosphorylation of EGFR protein] (PMID 38521369)
- IFNG protein promotes the reaction [Urethane results in increased expression of EGFR mRNA] (PMID 12810352)
- Methionine inhibits the reaction [Gefitinib promotes the reaction [Urethane results in increased phosphorylation of EGFR protein]] (PMID 38521369)
- [Urethane co-treated with Freund's Adjuvant] results in increased expression of EGFR mRNA (PMID 12400877)
- Phytic Acid inhibits the reaction [Urethane results in increased expression of EHMT2 mRNA] (PMID 25168426)
- Phytic Acid inhibits the reaction [Urethane results in increased expression of EHMT2 protein] (PMID 25168426)
- HRAS protein promotes the reaction [Urethane results in increased expression of EREG mRNA] (PMID 26558449)
- Phytic Acid inhibits the reaction [Urethane results in increased expression of EZH2 mRNA] (PMID 25168426)
- Phytic Acid inhibits the reaction [Urethane results in increased expression of EZH2 protein] (PMID 25168426)
- [Urethane co-treated with Freund's Adjuvant] results in decreased expression of FADD mRNA (PMID 12400877)
- Silybin inhibits the reaction [Urethane results in increased secretion of FGF2 protein] (PMID 16788158)
- [Urethane co-treated with Troglitazone] results in increased expression of FLT1 mRNA (PMID 18465119)
- Freund's Adjuvant promotes the reaction [Urethane results in decreased expression of FOLR1 mRNA] (PMID 12810352)
- [Urethane co-treated with Freund's Adjuvant] results in increased expression of FOLR1 mRNA (PMID 12400877)
- Freund's Adjuvant promotes the reaction [Urethane results in decreased expression of FOLR2 mRNA] (PMID 12810352)
- IFNG protein inhibits the reaction [Urethane results in decreased expression of FOS mRNA] (PMID 12810352)
- [Urethane co-treated with Troglitazone] results in increased expression of FOS mRNA (PMID 18465119)
- FOXM1 protein affects the susceptibility to Urethane (PMID 19672312)
- [Urethane co-treated with Freund's Adjuvant] results in increased expression of GH mRNA (PMID 12400877)
- HRAS protein results in increased susceptibility to Urethane (PMID 15902970, 26558449)
- tocopheryloxybutyric acid inhibits the reaction [Urethane promotes the reaction [RAF1 protein binds to HRAS protein]] (PMID 11062179)
- Troglitazone promotes the reaction [HRAS protein results in increased susceptibility to Urethane] (PMID 26558449)
- Urethane promotes the reaction [RAF1 protein binds to HRAS protein] (PMID 11062179)
- Vitamin E inhibits the reaction [Urethane promotes the reaction [RAF1 protein binds to HRAS protein]] (PMID 11062179)
- Freund's Adjuvant inhibits the reaction [Urethane results in decreased expression of IFNG mRNA] (PMID 12810352)
- IFNG protein inhibits the reaction [Urethane results in decreased expression of IFNG mRNA] (PMID 12810352, 12810352)
- IFNG protein inhibits the reaction [Urethane results in decreased expression of IL10 mRNA] (PMID 12810352)
- IFNG protein inhibits the reaction [Urethane results in decreased expression of IL4 mRNA] (PMID 12810352)
- IFNG protein inhibits the reaction [Urethane results in decreased expression of JUN mRNA] (PMID 12810352)
- IFNG protein inhibits the reaction [Urethane results in decreased expression of PDGFB mRNA] (PMID 12810352)
- IFNG protein inhibits the reaction [Urethane results in decreased expression of PRKCA mRNA] (PMID 11091364)
- IFNG protein inhibits the reaction [Urethane results in decreased expression of TGFB1 mRNA] (PMID 12810352)
- IFNG protein inhibits the reaction [Urethane results in decreased expression of TGFB2 mRNA] (PMID 12810352)
- IFNG protein inhibits the reaction [Urethane results in decreased expression of TGFB3 mRNA] (PMID 12810352)
- IFNG protein inhibits the reaction [Urethane results in decreased expression of TRP53 mRNA] (PMID 12810352)
- IFNG protein promotes the reaction [Urethane results in increased expression of IGF1 mRNA] (PMID 12810352)
- IFNG protein promotes the reaction [Urethane results in increased expression of IGF2 mRNA] (PMID 12810352)
- IFNG protein promotes the reaction [Urethane results in increased expression of IL2 mRNA] (PMID 12810352)
- IFNG protein promotes the reaction [Urethane results in increased expression of PTGER1 mRNA] (PMID 12810352)
- [Urethane co-treated with IFNG protein] results in increased expression of PDGFA mRNA (PMID 12810352)
- [Urethane co-treated with IFNG protein] results in increased expression of PRL mRNA (PMID 12810352)
- [Urethane co-treated with IFNG protein] results in increased expression of PTGER2 mRNA (PMID 12810352)
- [Urethane co-treated with IFNG protein] results in increased expression of WEE1 mRNA (PMID 12810352)
- Freund's Adjuvant promotes the reaction [Urethane results in increased expression of IGF1 mRNA] (PMID 12810352)
- [Urethane co-treated with Freund's Adjuvant] results in increased expression of IGF1 mRNA (PMID 12400877)
- Freund's Adjuvant inhibits the reaction [Urethane affects the expression of IGF2 mRNA] (PMID 12810352)
- [Urethane co-treated with Freund's Adjuvant] results in increased expression of IGF2 mRNA (PMID 12400877)
- Freund's Adjuvant inhibits the reaction [Urethane results in decreased expression of IL10 mRNA] (PMID 12810352)
- Freund's Adjuvant promotes the reaction [Urethane results in decreased expression of IL12A mRNA] (PMID 12810352)
- Freund's Adjuvant promotes the reaction [Urethane results in decreased expression of IL12B mRNA] (PMID 12810352)
- [Urethane co-treated with Freund's Adjuvant] results in increased expression of IL15 mRNA (PMID 12400877)
- Freund's Adjuvant inhibits the reaction [Urethane results in increased expression of IL2 mRNA] (PMID 12810352)
- [Urethane co-treated with Freund's Adjuvant] results in increased expression of IL2 mRNA (PMID 12400877)
- Freund's Adjuvant inhibits the reaction [Urethane results in decreased expression of IL4 mRNA] (PMID 12810352)
- Phytic Acid inhibits the reaction [Urethane results in increased expression of IL6 mRNA] (PMID 22797328)
- Phytic Acid inhibits the reaction [Urethane results in increased expression of IL6 protein] (PMID 22797328)
- [Urethane co-treated with Freund's Adjuvant] results in increased expression of INHA mRNA (PMID 12400877)
- [Urethane co-treated with Freund's Adjuvant] results in decreased expression of ITGA1 mRNA (PMID 12400877)
- [Urethane co-treated with Freund's Adjuvant] results in increased expression of JAK2 mRNA (PMID 12400877)
- [Urethane co-treated with Troglitazone] results in increased expression of KDR mRNA (PMID 18465119)
- KRAS gene affects the susceptibility to Urethane (PMID 11807781)
- tocopheryloxybutyric acid inhibits the reaction [Urethane results in increased phosphorylation of and results in increased activity of MAP3K1 protein] (PMID 11062179)
- [Urethane co-treated with Freund's Adjuvant] results in increased expression of MAP3K1 mRNA (PMID 12400877)
- Urethane results in increased phosphorylation of and results in increased activity of MAP3K1 protein (PMID 11062179)
- Vitamin E inhibits the reaction [Urethane results in increased phosphorylation of and results in increased activity of MAP3K1 protein] (PMID 11062179)
- Gefitinib promotes the reaction [Urethane results in increased phosphorylation of MAPK1 protein] (PMID 38521369)
- Methionine inhibits the reaction [Gefitinib promotes the reaction [Urethane results in increased phosphorylation of MAPK1 protein]] (PMID 38521369)
- tocopheryloxybutyric acid inhibits the reaction [Urethane results in increased phosphorylation of and results in increased activity of MAPK1 protein] (PMID 11062179)
- [Urethane co-treated with Freund's Adjuvant] results in increased expression of MAPK1 mRNA (PMID 12400877)
- Urethane results in increased phosphorylation of and results in increased activity of MAPK1 protein (PMID 11062179)
- Vitamin E inhibits the reaction [Urethane results in increased phosphorylation of and results in increased activity of MAPK1 protein] (PMID 11062179)
- Gefitinib promotes the reaction [Urethane results in increased phosphorylation of MAPK3 protein] (PMID 38521369)
- Methionine inhibits the reaction [Gefitinib promotes the reaction [Urethane results in increased phosphorylation of MAPK3 protein]] (PMID 38521369)
- tocopheryloxybutyric acid inhibits the reaction [Urethane results in increased phosphorylation of and results in increased activity of MAPK3 protein] (PMID 11062179)
- Urethane results in increased phosphorylation of and results in increased activity of MAPK3 protein (PMID 11062179)
- Vitamin E inhibits the reaction [Urethane results in increased phosphorylation of and results in increased activity of MAPK3 protein] (PMID 11062179)
- [Urethane co-treated with Freund's Adjuvant] results in increased expression of MDM2 mRNA (PMID 12400877)
- Phytic Acid inhibits the reaction [Urethane results in decreased expression of MIR138-1 mRNA] (PMID 25168426)
- MMP1A protein results in increased susceptibility to Urethane (PMID 23548910)
- [Urethane co-treated with Freund's Adjuvant] results in decreased expression of MMP9 mRNA (PMID 12400877)
- [Urethane co-treated with Chloralose] inhibits the reaction [Lipopolysaccharides results in increased activity of MPO protein] (PMID 16867022)
- Phytic Acid inhibits the reaction [Urethane results in decreased expression of NFKB1 mRNA] (PMID 22797328)
- Phytic Acid inhibits the reaction [Urethane results in decreased expression of NFKB1 protein] (PMID 22797328)
- Phytic Acid inhibits the reaction [Urethane results in increased expression of NFKB1 mRNA] (PMID 22797328)
- Phytic Acid inhibits the reaction [Urethane results in increased expression of NFKB1 protein] (PMID 22797328)
- [Urethane co-treated with Freund's Adjuvant] results in increased expression of NOS3 mRNA (PMID 12400877)
- tocopheryloxybutyric acid inhibits the reaction [Urethane results in increased activity of ODC1 protein] (PMID 11062179)
- Vitamin E inhibits the reaction [Urethane results in increased activity of ODC1 protein] (PMID 11062179)
- PAS1 gene affects the susceptibility to Urethane (PMID 11992545)
- tocopheryloxybutyric acid inhibits the reaction [Urethane results in increased expression of PCNA protein] (PMID 11062179)
- [Urethane co-treated with Troglitazone] results in increased expression of PCNA protein (PMID 18465119)
- Vitamin E inhibits the reaction [Urethane results in increased expression of PCNA protein] (PMID 11062179)
- [Urethane co-treated with Freund's Adjuvant] results in increased expression of PIAS1 mRNA (PMID 12400877)
- [Urethane co-treated with Freund's Adjuvant] results in decreased expression of PRF1 mRNA (PMID 12400877)
- [Urethane co-treated with Freund's Adjuvant] results in increased expression of PTGER1 mRNA (PMID 12400877)
- Phytic Acid inhibits the reaction [Urethane results in increased expression of PTGS2 mRNA] (PMID 22797328)
- Phytic Acid inhibits the reaction [Urethane results in increased expression of PTGS2 protein] (PMID 22797328)
- [Urethane co-treated with Freund's Adjuvant] results in increased expression of REL mRNA (PMID 12400877)
- Phytic Acid inhibits the reaction [Urethane results in increased expression of RELA mRNA] (PMID 22797328)
- Phytic Acid inhibits the reaction [Urethane results in increased expression of RELA protein] (PMID 22797328)
- Phytic Acid inhibits the reaction [Urethane results in increased expression of and results in increased phosphorylation of STAT3 protein] (PMID 22797328)
- Phytic Acid inhibits the reaction [Urethane results in increased expression of STAT3 mRNA] (PMID 22797328)
- Urethane results in increased expression of and results in increased phosphorylation of STAT3 protein (PMID 22797328)
- Phytic Acid inhibits the reaction [Urethane results in increased expression of SUV39H1 mRNA] (PMID 25168426)
- Phytic Acid inhibits the reaction [Urethane results in increased expression of SUV39H1 protein] (PMID 25168426)
- [Urethane co-treated with Troglitazone] results in increased expression of TEK mRNA (PMID 18465119)
- Urethane results in increased activity of [TERC protein binds to TEP1 protein binds to TERT protein] (PMID 11323394)
- Freund's Adjuvant inhibits the reaction [Urethane results in decreased expression of TGFB1 mRNA] (PMID 12810352)
- TGFB1 protein affects the susceptibility to Urethane (PMID 11641043)
- TGFB1 protein results in decreased susceptibility to Urethane (PMID 11074608)
- Freund's Adjuvant inhibits the reaction [Urethane results in decreased expression of TGFB2 mRNA] (PMID 12810352)
- Freund's Adjuvant inhibits the reaction [Urethane results in decreased expression of TGFB3 mRNA] (PMID 12810352)
- [Urethane co-treated with Freund's Adjuvant] results in decreased expression of TGFB3 mRNA (PMID 12400877)
- [Urethane co-treated with Freund's Adjuvant] results in increased expression of TIMP2 mRNA (PMID 12400877)
- Freund's Adjuvant promotes the reaction [Urethane results in decreased expression of TRP53 mRNA] (PMID 12810352)
- Silybin inhibits the reaction [Urethane results in increased secretion of VEGFA protein] (PMID 16788158)
- [Urethane co-treated with Troglitazone] results in increased expression of VEGFC mRNA (PMID 18465119)

Effects on cell and tissue processes:
- tocopheryloxybutyric acid inhibits the reaction [Urethane results in increased cell population proliferation], in Lung (PMID 11062179)
- Urethane results in increased cell population proliferation, in Lung (PMID 11062179)
- Vitamin E inhibits the reaction [Urethane results in increased cell population proliferation], in Lung (PMID 11062179)
- Phytic Acid inhibits the reaction [Urethane results in increased histone H3-K27 trimethylation], in Lung (PMID 25168426)
- Urethane results in increased histone H3-K27 trimethylation, in Lung (PMID 25168426)
- Gefitinib promotes the reaction [Urethane results in decreased histone H3-K36 dimethylation], in Lung (PMID 38521369)
- Methionine inhibits the reaction [Gefitinib promotes the reaction [Urethane results in decreased histone H3-K36 dimethylation]], in Lung (PMID 38521369)
- Methionine inhibits the reaction [Urethane results in decreased histone H3-K36 dimethylation], in Lung (PMID 38521369)
- Urethane results in decreased histone H3-K36 dimethylation, in Lung (PMID 38521369)
- Urethane results in decreased histone H3-K9 dimethylation, in Lung (PMID 25168426)
- Urethane results in decreased histone H4-K20 trimethylation, in Lung (PMID 25168426)
- Urethane inhibits the reaction [decamethrin results in increased monoatomic ion transport], in Nervous System, Cell Line, Tumor (PMID 2167745)
- Urethane results in increased reactive oxygen species biosynthetic process, in Lung (PMID 26524634)
